Curated chemical-gene interactions, Comparative Toxicogenomics Database
Organism: Oryctolagus cuniculus

Effects on cell and tissue processes:
- the compound results in increased negative regulation of heart rate, in Heart (PMID 34592322)
- the compound results in increased negative regulation of membrane depolarization during cardiac muscle cell action potential, in Heart Ventricles (PMID 34592322)
- the compound results in increased negative regulation of membrane repolarization during ventricular cardiac muscle cell action potential, in Heart Ventricles (PMID 34592322)
- the compound results in increased negative regulation of systemic arterial blood pressure, in Heart Ventricles (PMID 34592322)
- the compound results in increased negative regulation of ventricular cardiac muscle cell action potential, in Heart Ventricles (PMID 34592322)

Compound: Benzethonium (MeSH D001558)
